SIRPA: pathway-derived functional interactions
Reactome functional interaction network. Organism: Homo sapiens.

- SIRPA is acted on by [catalysis] SRC.
- SIRPA is functionally linked, without direction, to [same complex, shared input] CD47, FYB1, GRB2, PTK2B, PTPN11, PTPN6, SKAP2.